chlorobenzene
Homo sapiens, Comparative Toxicogenomics Database, MeSH C031294

Chlorobenzene results in increased expression of protein:
- DUSP1, GSTP1, HMOX1, PTGS2, SOD1 (PMID 19800902)
- CCL2, CXCL8 (PMID 17993253)
- HSPA5 (PMID 12183065)
- IL13 (PMID 18514500)

Chlorobenzene results in increased expression of mRNA:
- DUSP1, GPX3, GSTP1, HMOX1, PTGS2, SOD2, TXNRD1 (PMID 19800902)

Chlorobenzene results in increased secretion of protein:
- CCL2 (PMID 19800902)

Chlorobenzene results in decreased expression of mRNA:
- EPHX2 (PMID 19800902)

Chlorobenzene results in increased phosphorylation of protein:
- NFKBIA (PMID 18645721)

Interactions in context:
- 4-(4-fluorophenyl)-2-(4-hydroxyphenyl)-5-(4-pyridyl)imidazole inhibits the reaction [chlorobenzene results in increased expression of CCL2 protein] (PMID 18645721)
- bucillamine inhibits the reaction [chlorobenzene results in increased secretion of CCL2 protein] (PMID 19800902)
- CCL2 protein promotes the reaction [chlorobenzene results in increased expression of IL13 protein] (PMID 18514500)
- SB 203580 inhibits the reaction [chlorobenzene results in increased expression of CCL2 protein] (PMID 18645721)
- Tiopronin inhibits the reaction [chlorobenzene results in increased secretion of CCL2 protein] (PMID 19800902)
- chlorobenzene inhibits the reaction [lipopolysaccharide, E coli O55-B5 results in increased secretion of CCL3 protein] (PMID 36416909)
- chlorobenzene inhibits the reaction [lipopolysaccharide, E coli O55-B5 results in increased secretion of CXCL8 protein] (PMID 36416909)
- CYP2E1 protein results in increased oxidation of chlorobenzene (PMID 9817075)
- dihydroxyethyldithiocarbamate inhibits the reaction [CYP2E1 protein results in increased metabolism of chlorobenzene] (PMID 9817075)
- bucillamine inhibits the reaction [chlorobenzene results in increased expression of GSTP1 protein] (PMID 19800902)
- Tiopronin inhibits the reaction [chlorobenzene results in increased expression of GSTP1 protein] (PMID 19800902)
- bucillamine inhibits the reaction [chlorobenzene results in increased expression of HMOX1 protein] (PMID 19800902)
- Tiopronin inhibits the reaction [chlorobenzene results in increased expression of HMOX1 protein] (PMID 19800902)
- chlorobenzene inhibits the reaction [lipopolysaccharide, E coli O55-B5 results in increased secretion of IL12B protein] (PMID 36416909)
- bucillamine inhibits the reaction [chlorobenzene results in increased expression of SOD1 protein] (PMID 19800902)
- Tiopronin inhibits the reaction [chlorobenzene results in increased expression of SOD1 protein] (PMID 19800902)
- chlorobenzene inhibits the reaction [lipopolysaccharide, E coli O55-B5 results in increased secretion of TNF protein] (PMID 36416909)
